Pathway figure: IGF system and its components
Paper: Implications of the PAPP-A-IGFBP-IGF-1 pathway in the pathogenesis and treatment of polycystic kidney disease. Sonu Kashyap, et al. Cell Signal. ;73:109698-109698. PMC7387202, F1
Text mining of the figure suggests these Homo sapiens genes: IGFBP2, IGFBP1, IGF1R, IGFBP3, IGF2R, IGFBP5, IGFBP6

Caption: IGF system consists of Insulin like growth factors (IGFs), IGF binding proteins (IGFBPs), IGF1 and 2 receptors (IGF1R and IGF2R) and proteases. ALS: Acid labile subunit.
